Organism: Homo sapiens
Category: Drug Action

Compounds and other labels in the diagram:
Travoprost

Pathway: Travoprost Drug Metabolism Action Pathway (PW144415)